Pathway figure: PHA biosynthetic pathway for polyhydroxybutyrate [P(3HB)]
Paper: Microbial Production of Biodegradable Lactate-Based Polymers and Oligomeric Building Blocks From Renewable and Waste Resources. John Masani Nduko, et al. Front Bioeng Biotechnol. 2020;8:618077. PMC7889595, F4

Caption: PHA biosynthetic pathway for polyhydroxybutyrate [P(3HB)]. PhaA, β-ketothiolase; PhaB, NADPH-dependent acetoacetyl-CoA reductase; and PhaC, polyhydroxyalkanoate (PHA) syynthase.
